Coenzyme A biosynthesis in Paraburkholderia phytofirmans (strain DSM 17436 / LMG 22146 / PsJN) (Burkholderia phytofirmans)

Class: Cofactor biosynthesis

Sub-pathway: CoA from (R)-pantothenate
Step 1 of 5: Type III pantothenate kinase, gene coaX (Bphyt_0489), UniProt B2SWX0, EC 2.7.1.33
  (R)-pantothenate + ATP = (R)-4'-phosphopantothenate + ADP + H(+) [RHEA:16373]
  Cofactors: NH4(+), K(+)
  Location: Cytoplasm
  Function: Catalyzes the phosphorylation of pantothenate (Pan), the first step in CoA biosynthesis.
  Evidence for the pathway: by sequence model
Step 4 of 5: Phosphopantetheine adenylyltransferase, gene coaD (Bphyt_0580), UniProt B2SXG0, EC 2.7.7.3
  (R)-4'-phosphopantetheine + ATP + H(+) = 3'-dephospho-CoA + diphosphate [RHEA:19801]
  Cofactors: Mg(2+)
  Location: Cytoplasm
  Evidence for the pathway: by sequence model
